A biochemical reaction

## Equation
Phylloquinone + Oxidized dithiothreitol + H2O <=> Vitamin K1 epoxide + Dithiothreitol

## Compounds
- H2O (C00001, H2O)
- Dithiothreitol (C00265, C4H10O2S2)
- Oxidized dithiothreitol (C01119, C4H8O2S2)
- Phylloquinone (C02059, C31H46O2)
- Vitamin K1 epoxide (C05849, C31H46O3)

## Substrate-product pairs
- Phylloquinone / Vitamin K1 epoxide (RC01562)

## Pathways
- Ubiquinone and other terpenoid-quinone biosynthesis (map00130)
- Metabolic pathways (map01100)
- Biosynthesis of secondary metabolites (map01110)
- Biosynthesis of cofactors (map01240)

This reaction is phylloquinone:oxidized-dithiothreitol oxidoreductase.
KEGG reaction R03511

## Enzymes
- 1.1.4.2 Transferred to (EC 1.17.4.4)

## Orthologs
- vitamin-K-epoxide reductase (warfarin-sensitive) (VKORC1, K05357): human VKORC1L1, VKORC1

## Cross-references
- RHEA: 13820
